Mammalian Hh signaling pathway ( Hedgehog signaling pathway )

Organism: Homo sapiens
Source: INOH (Pathway Commons 12) MI0035859; GO: smoothened signaling pathway (GO:0007224)

PMID: 19081070, 19147008

Child pathways:
- Secretory pathway of Hh ( Hedgehog signaling pathway ) (followed by: ; )
- Signaling without Hh ( Hedgehog signaling pathway )

Steps in order:

1. Binding
Equation: Hh-Np {fragment at 24-197, palmitoylated at 24, cholesterol modified at 197} [extracellular] + Cdo/Boc [plasma membrane (integral to plasma membrane)] -> Hh:Cdo/Boc [plasma membrane]
Where:
  Hh-Np: any of DHH, SHH, IHH
  Cdo/Boc: any of CDON, BOC
  Hh:Cdo/Boc = complex of Hh-Np {cholesterol modified at 197, fragment at 24-197, palmitoylated at 24}, Cdo/Boc
PMID: 17303409, 19081070, 19040769, 16630821, 18794343, 16647304, 18355756, 16678090

2. Binding
Equation: Hh-Np {palmitoylated at 24, cholesterol modified at 197, fragment at 24-197} [extracellular] + Hip [plasma membrane (integral to plasma membrane)] -> Hh:Hip [plasma membrane]
Where:
  Hip: any of HHIP
  Hh:Hip = complex of Hh-Np {palmitoylated at 24, cholesterol modified at 197, fragment at 24-197}, Hip
PMID: 19081070, 12495844, 10050855, 18794343, 19040769, 18355756

Members (sub-pathways included) (29): BOC, BTRC, CDKN1A, CDKN1B, CDKN1C, CDKN2A, CDKN2B, CDKN2C, CDKN2D, CDON, CUL1, DHH, GLI1, GLI2, GLI3, GSK3B, HHAT, HHIP, IHH, IMR_0000971, IMR_0001374, PRKACA, PRKACB, PRKACG, PTCH1, SHH, SKP1, SMO, SUFU